Target network of bradycardia
Clinical evidence-guided network pharmacology analysis reveals a critical contribution of β1-adrenoreceptor upregulation to bradycardia alleviation by Shenxian-Shengmai. Jiaming Gao, et al. BMC Complement Altern Med. 2019;19:357. PMC6902583, Fig. 6

Target network of bradycardia. (A) Disease related genes are displayed by a classification of location in body. Differenttypes are represented by different shapes. Most of the targets exist in the cell membrane, mainly ion channels and G protein-coupled receptors. (B) In the overview of adrenergic signaling pathway in cardiomyocytes, the ADR family is at a relatively upstream position (colored in red). Other identified targets by SXSM components are colored in pink or yellow

Candidate Homo sapiens genes, from OCR of the figure and alias matching: AGT, NPPA, UTS2, ANGPT2, PROC, SEMA3A, REN, CHRM1, ADRA1D, ADRA2C, ADORA1, AVP, ADRA1B, KCNA1, CHRM4, OPRM1, HCN4, ADRB1, KCNH2, CHRM3, CHRM5, ADRB2, ADRA2A, ADRB3, CHRM2, CACNA1D, KCNQ1, GJA1, RAC1, NOX4, CALR, RHOA, RGS4, ZDHHC16, CYBB, TRIM21, SP4, GDA, PLN, NACA2, CACNA1G, ADRA2B, AQP9, HCN1
